5-Methylthio-5-deoxy-D-ribose 1-phosphate (cpd29669) in ModelSEED biochemistry

formula C6H12O7PS, charge -1

BiGG 5mdr1p

Formed in:
- ATP + 5-Methylthio-D-ribose <=> ADP + 5-Methylthio-5-deoxy-D-ribose 1-phosphate (rxn30038, EC 2.7.1.100)
- Phosphate + H+ + 5-Methylthioadenosine <=> Adenine + 5-Methylthio-5-deoxy-D-ribose 1-phosphate (rxn30079)
Consumed in:
- 5-Methylthio-5-deoxy-D-ribose 1-phosphate <=> H+ + methylthioribulose-1-phosphate (rxn30037, EC 5.3.1.23)